Summary of gene function and epistatic interaction of the IL-10/STAT3 signaling pathway in pediatric inflammatory bowel disease
Genetic association and epistatic interaction of the interleukin-10 signaling pathway in pediatric inflammatory bowel disease. Zhenwu Lin, et al. World J Gastroenterol. 2017 Jul 21;23(27):4897-4909. PMC5526760, F5

Summary of gene function and epistatic interaction of the IL-10/STAT3 signaling pathway in pediatric inflammatory bowel disease. In the IL-10 pathway genes, genetic variations in IL-10 and STAT3 are associated with adult IBD, and genetic mutations identified from IL10RA and IL10RB are associated with pediatric/very early onset inflammatory bowel disease (published data). In this study, we found SNP-SNP epistatic interaction within the IL-10 gene, between IL10 and IL10RA genes, and between IL10RB and HO1 genes. We also found epistatic interaction among three SNPs between the two genes IL-10 (two SNPs) and IL10RA, and among the three genes IL-10, IL10RB and HO1. Bp: Bonferroni P value.

Candidate Homo sapiens genes, from OCR of the figure and alias matching: IL10, IL10RA, IL10RB, JAK1, TYK2, STAT3
